A biosynthetic gene cluster
Organism: Listeria monocytogenes serotype 4b str. F2365 (NCBI taxon 265669)
Biosynthetic class: ribosomal, RiPP (RiPP type LAP)
Locus: AE017262.2, positions 1126697-1132588. Evidence linking the locus to the compound: Knock-out studies
Annotation: completeness complete, quality questionable.

The genes within the llsGHXBCDE operon section should also contain an unannotated precursor peptide gene, llsA.

Genes, in cluster order
- LMOf2365_1112 (AAT03889.1): hypothetical protein
- llsG (LMOf2365_1113, AAT03890.1): ABC transporter. role: transport
- llsH (LMOf2365_1114, AAT03891.1): ABC transporter . role: transport
- LMOf2365_1115 (AAT03892.1): hypothetical protein
- llsB (LMOf2365_1116, AAT03893.1): Dehydrogenase. role: tailoring; domains PF00881
- llsC (LMOf2365_1117, AAT03894.1): Cyclodehydratase partner. role: tailoring; domains Cytolysin_C_RRE, TIGR03603
- llsD (LMOf2365_1118, AAT03895.1): Cyclodehydratase. role: tailoring; domains YcaO, TIGR03604
- llsE (LMOf2365_1119, AAT03896.1): Putative protease. role: activation / processing; domains Abi

References: PMID 18375757, PMID 18787690, PMID 19286651, PMID 21075895, PMID 21822292, PMID 24606727

This cluster makes listeriolysin S (MIBiG BGC0001171).

Compounds
- listeriolysin S: bioactivity: cytotoxic